Organism: Saccharomyces cerevisiae S288C
EC: 1.1.1.3
General function: Involved in oxidoreductase activity
Specific function: L-homoserine + NAD(P)(+) = L-aspartate 4- semialdehyde + NAD(P)H

Reactions:
NADPH + L-aspartic 4-semialdehyde + hydron => L-Homoserine + NADP
NADH + L-aspartic 4-semialdehyde + hydron => NAD + L-Homoserine
L-aspartic 4-semialdehyde + NADPH + hydron => NADP + L-Homoserine

Pathways:
Cysteine Metabolism (PW002383); Methionine metabolism and salvage (PW002384); Cysteine and methionine metabolism (ec00270); Glycine, serine and threonine metabolism (ec00260); Lysine biosynthesis (ec00300)

Metabolites:
L-aspartic 4-semialdehyde; L-Homoserine; NAD; NADH; NAD(+); NADPH; NADP; hydron

Gene Ontology:
Function: catalytic activity; binding; nucleotide binding; oxidoreductase activity; NADP or NADPH binding
Process: metabolic process; cellular metabolic process; cellular amino acid and derivative metabolic process; cellular amino acid metabolic process

References:
PMID 8500624, PMID 8641269, PMID 1897932, PMID 14562106, PMID 17563356, PMID 18407956, PMID 10700284, PMID 14583265, PMID 15210149

Protein: Homoserine dehydrogenase (HOM6, YJR139C, UniProt P31116); also called HDH